Regulation of de novo Purine Biosynthesis and Purinosome Formation
Human de novo Purine Biosynthesis. Vidhi Pareek, et al. Crit Rev Biochem Mol Biol. ;56(1):1-16. PMC7869020, F5

(A) Pathway activation and/or purinosome formation has been associated with signaling through the GPCR, MAPK, and PI3K/AKT signaling pathways. Downstream of AKT is mTOR, whose activity assists in the colocalization of purinosomes with mitochondria. Dashed lines suggest an association or correlation, whereas solid lines represent a direct interaction or consequence. (B) The phosphorylation sites identified on PFAS/FGAMS as determined our recent post-translational modification study () and other global phosphoproteomic studies recorded on PhosphoSite. Solid red circles and white circles represent those phosphorylation events identified under purine supplemented and purine-depleted growth conditions, respectively. Red stripped circles were either present in both conditions or the site preference is unknown. Kinase predictions are a combination from ScanSite and/or .

Text mining of the figure suggests these Homo sapiens genes: AURKA, PRKCE, PPAT, PFAS, PAICS, ATIC, ADSL, AURKB, ATM, ATR
Text mining of the figure suggests these Mus musculus genes: Aurka, Prkce, Ppat, Pfas, Paics, Atic, Adsl, Aurkb, Atm, Atr, Cdk5
